TTBK1 (tau tubulin kinase 1)
Homo sapiens, CollecTRI2

Regulator class: other regulator or complex
Content: signed links from curated resources and from text mining of abstracts (ExTRI2); counts in brackets are statements of an increase or a decrease

Activated targets (1):
- CDK5R1 (cyclin dependent kinase 5 regulatory subunit 1): GOA; PMID 19118186

Repressed targets (2):
- GRIN2B (glutamate ionotropic receptor NMDA type subunit 2B): GOA; PMID 19118186
- GRIN2D (glutamate ionotropic receptor NMDA type subunit 2D): GOA; PMID 19118186
